RHEA:65756: N(6)-(pyridoxal phosphate)-L-lysyl-[4-amino-5-hydroxymethyl-2-methylpyrimidine phosphate synthase] + L-histidyl-[4-amino-5-hydroxymethyl-2-methylpyrimidine phosphate synthase] + 2 Fe(3+) + 4 H2O = L-lysyl-[4-amino-5-hydroxymethyl-2-methylpyrimidine phosphate synthase] + (2S)-2-amino-5-hydroxy-4-oxopentanoyl-[4-amino-5-hydroxymethyl-2-methylpyrimidine phosphate synthase] + 4-amino-2-methyl-5-(phosphooxymethyl)pyrimidine + 3-oxopropanoate + 2 Fe(2+) + 2 H(+)

Left side:
- N(6)-(pyridoxal phosphate)-L-lysyl-[4-amino-5-hydroxymethyl-2-methylpyrimidine phosphate synthase]: GENERIC:16892; reactive part N(6)-(pyridoxal phosphate)-L-lysine residue (CHEBI:143915)
- L-histidyl-[4-amino-5-hydroxymethyl-2-methylpyrimidine phosphate synthase]: GENERIC:16894; reactive part L-histidine residue (CHEBI:29979)
- 2 x Fe(3+) [iron(3+)]: CHEBI:29034; formula Fe, charge 3; SMILES [Fe+3]
- 4 x H2O [water]: CHEBI:15377; formula H2O, charge 0; SMILES O
Right side:
- L-lysyl-[4-amino-5-hydroxymethyl-2-methylpyrimidine phosphate synthase]: GENERIC:16893; reactive part L-lysine residue (CHEBI:29969)
- (2S)-2-amino-5-hydroxy-4-oxopentanoyl-[4-amino-5-hydroxymethyl-2-methylpyrimidine phosphate synthase]: GENERIC:16895; reactive part (2S)-2-amino-5-hydroxy-4-oxopentanoate residue (CHEBI:157692)
- 4-amino-2-methyl-5-(phosphooxymethyl)pyrimidine [4-amino-2-methyl-5-phosphonatooxymethylpyrimidine(2−)]: CHEBI:58354; formula C6H8N3O4P, charge -2; SMILES Cc1ncc(COP(=O)([O-])[O-])c(N)n1
- 3-oxopropanoate: CHEBI:33190; formula C3H3O3, charge -1; SMILES O=CCC(=O)[O-]
- 2 x Fe(2+) [iron(2+)]: CHEBI:29033; formula Fe, charge 2; SMILES [Fe+2]
- 2 x H(+) [hydron]: CHEBI:15378; formula H, charge 1; SMILES [H+]
Reaction SMILES (left to right): *N[C@@H](CCCC/N=C/C1=C(O)C(C)=NC=C1COP(=O)([O-])[O-])C(*)=O.*N[C@@H](CC1=CNC=N1)C(*)=O.[Fe+3].[Fe+3].[H]O[H].[H]O[H].[H]O[H].[H]O[H]>>*N[C@@H](CCCC[NH3+])C(*)=O.*N[C@@H](CC(=O)CO)C(*)=O.CC1=NC=C(COP(=O)([O-])[O-])C(N)=N1.[H]C(=O)CC(=O)[O-].[Fe+2].[Fe+2].[H+].[H+]
Status: approved, chemically balanced.
Gene Ontology function: GO:0106344 4-amino-5-hydroxymethyl-2-methylpyrimidine phosphate synthase activity from histidine and PLP
Cross-references: MetaCyc RXN3O-3797; KEGG R10686
Comment: The histidine residue being consumed during this reaction is an integral part of the enzyme itself. The enzyme is thus a single turn-over (or suicide) enzyme.

Enzymes curated in Swiss-Prot (10 proteins, 7 organisms):
- Candida albicans (strain SC5314 / ATCC MYA-2876) (Yeast): THI13, 4-amino-5-hydroxymethyl-2-methylpyrimidine phosphate synthase (Q5A3Y5; physiological direction left-to-right; experimental; PMID:22568620)
- Candida albicans (strain WO-1) (Yeast): THI5, 4-amino-5-hydroxymethyl-2-methylpyrimidine phosphate synthase (C4YMW2; physiological direction left-to-right; experimental; PMID:22568620)
- Legionella pneumophila subsp. pneumophila (strain Philadelphia 1 / ATCC 33152 / DSM 7513): thi5, 4-amino-5-hydroxymethyl-2-methylpyrimidine phosphate synthase (Q5ZV75; physiological direction left-to-right; experimental; PMID:33034117)
- Saccharomyces cerevisiae (strain ATCC 204508 / S288c) (Baker's yeast): THI12, 4-amino-5-hydroxymethyl-2-methylpyrimidine phosphate synthase THI12 (P42883; physiological direction left-to-right; by similarity); THI5, 4-amino-5-hydroxymethyl-2-methylpyrimidine phosphate synthase THI5 (P43534; physiological direction left-to-right; experimental; PMID:23048037); THI11, 4-amino-5-hydroxymethyl-2-methylpyrimidine phosphate synthase THI11 (P47183; physiological direction left-to-right; by similarity); THI13, 4-amino-5-hydroxymethyl-2-methylpyrimidine phosphate synthase THI13 (Q07748; physiological direction left-to-right; by similarity)
- Aspergillus parasiticus: nmt1, 4-amino-5-hydroxymethyl-2-methylpyrimidine phosphate synthase (P42882; physiological direction left-to-right; by similarity)
- Schizosaccharomyces pombe (strain 972 / ATCC 24843) (Fission yeast): nmt1, 4-amino-5-hydroxymethyl-2-methylpyrimidine phosphate synthase (P36597; physiological direction left-to-right; by similarity)
- Uromyces fabae (Rust fungus): PIG1, 4-amino-5-hydroxymethyl-2-methylpyrimidine phosphate synthase (O00057; physiological direction left-to-right; by similarity)

Literature: PMID:23048037, PMID:22568620
